Kluyveromyces_marxianus-GEM: Vitamin B6 metabolism
Organism: Kluyveromyces marxianus
7 reactions and 6 genes.

1. Pyridoxine:NADP+ 4-oxidoreductase (r_0946), EC 1.1.1.65
   NADP(+) + pyridoxine => H+ + NADPH + pyridoxal  (cytoplasm)
   Genes: KLMA_30365

2. ATP:pyridoxal 5'-phosphotransferase (r_0944), EC 2.7.1.35
   ATP + pyridoxal => ADP + H+ + pyridoxal 5-phosphate  (cytoplasm)
   Genes: BUD16 or BUD17

3. Pyridoxine:oxygen oxidoreductase (deaminating) (r_0947), EC 1.1.3.12, 1.4.3.5
   oxygen + pyridoxine => hydrogen peroxide + pyridoxal  (cytoplasm)
   Genes: KLMA_70278 or PDX3

4. ATP:pyridoxine 5'-phosphotransferase (r_0948), EC 2.7.1.35
   ATP + pyridoxine => ADP + H+ + pyridoxine 5-phosphate  (cytoplasm)
   Genes: BUD16 or BUD17

5. Pyridoxine 5-phosphate:oxygen oxidoreductase (r_0945), EC 1.4.3.5
   oxygen + pyridoxine 5-phosphate => hydrogen peroxide + pyridoxal 5-phosphate  (cytoplasm)
   Genes: PDX3

6. ATP:pyridoxal 5'-phosphotransferase (r_0949), EC 2.7.1.35
   ATP + pyridoxamine => ADP + H+ + pyridoxamine 5-phosphate  (cytoplasm)
   Genes: BUD16 or BUD17

7. D-glyceraldehyde 3-phosphate[c]+D-ribulose 5-phosphate[c]+L-glutamine[c]=>3 H2O[c]+L-glutamate[c]+phosphate[c]+pyridoxal 5-phosphate[c] (r_0950)
   D-glyceraldehyde 3-phosphate + D-ribulose 5-phosphate + L-glutamine => H+ + 3 H2O + L-glutamate + phosphate + pyridoxal 5-phosphate  (cytoplasm)
   Genes: SNO3

Genes: BUD16, BUD17, PDX3, KLMA_30365, KLMA_70278, SNO3